Vtcn1 (MGI:MGI:3039619)
Organism: Mus musculus
Type: Gene Ontology causal activity model

Annotated activities:
- Vtcn1 acts causally upstream of or within positive regulation of interleukin-2 production [mutant phenotype: PMID 16751379]
- Vtcn1 acts causally upstream of or within response to protozoan [mutant phenotype: PMID 16914726]
- Vtcn1 acts causally upstream of or within interleukin-4 production (occurs in T cell) [mutant phenotype: PMID 16914726]
- Vtcn1 acts causally upstream of or within negative regulation of T cell activation [direct assay: PMID 15585831]
- Vtcn1 acts causally upstream of or within positive regulation of T cell proliferation [mutant phenotype: PMID 16751379]
- Vtcn1 acts causally upstream of or within type II interferon production (occurs in T cell) [mutant phenotype: PMID 16914726]
- Vtcn1 has signaling receptor binding [genetic interaction: PMID 15585831]
Other statements:
- Vtcn1 (located in external side of plasma membrane) [direct assay: PMID 17051145]